Pathway figure: Intracellular and extracellular chromogranin/secretogranin actions
Paper: Catecholamine Storage Vesicles: Role of Core Protein Genetic Polymorphisms in Hypertension. Kuixing Zhang, et al. Curr Hypertens Rep. 2011 Feb;13(1):36-45. PMC3016145, F1
Possible Homo sapiens genes, matched automatically to the figure's text: CHGA, NPY, SCG2, CHGB
Possible Mus musculus genes, matched automatically to the figure's text: Chga, Npy, Scg2, Chgb

Caption: Intracellular and extracellular chromogranin/secretogranin actions. Chromaffin granule transmitter storage and exocytotic release are depicted, with secretion in response to the preganglionic transmitters acetylcholine (Ach) or pituitary adenylyl cyclase activating polypeptide (PACAP). Catestatin, the endogenous nicotinic cholinergic antagonist (ganglionic-blocking) peptide fragment of CHGA, inhibits the principal physiological trigger of chromaffin cell secretory stimulation: the nicotinic cholinergic pathway. ATP—adenosine triphosphate; CHGA—chromogranin A; CHGB—chromogranin B; nAchR—nicotinic cholinergic receptor; NPY—neuropeptide Y; PAC1R—PACAP type 1 receptor; SCG2—secretogranin II. (Adapted from Mahapatra et al. [])
